Reactions with no subsystem in Saccharomyces cerevisiae S288C (part 4 of 15)
Subsystem of Dikicioglu2018 - Genome-scale metabolic model of Saccharomyces cerevisiae including comprehensive iron metabolism network (BioModels MODEL1709260000), a genome-scale metabolic model of Saccharomyces cerevisiae S288C. It holds 1799 reactions and 382 genes.

441. fatty-acid--CoA ligase (lignoceric acid), ER membrane (r_2214)
   ATP + coenzyme A + lignoceric acid <-> AMP + diphosphate + tetracosanoyl-CoA  (endoplasmic reticulum membrane)
   Genes: FAT1 [YBR041W]
   Evidence: PMID 22345606

442. fatty-acid--CoA ligase (behenate), ER membrane (r_2213)
   ATP + coenzyme A + behenate <-> AMP + diphosphate + docosanoyl-CoA  (endoplasmic reticulum membrane)
   Genes: FAT1 [YBR041W]
   Evidence: PMID 22345606

443. fatty-acid--CoA ligase (octadecanoate), ER membrane (r_2198)
   ATP + coenzyme A + stearate <-> AMP + diphosphate + stearoyl-CoA  (endoplasmic reticulum membrane)
   Genes: FAA4 [YMR246W] or FAA1 [YOR317W]
   Evidence: PMID 22345606

444. glycerol-3-phosphate acyltransferase (18:0), ER membrane (r_2310)
   stearoyl-CoA + glycerol 3-phosphate -> 1-acyl-sn-glycerol 3-phosphate (18:0) + coenzyme A  (endoplasmic reticulum membrane)
   Genes: GPT2 [YKR067W]
   Evidence: PMID 22345606

445. 1-acyl-sn-glycerol-3-phosphate acyltransferase (1-18:0, 2-16:1), ER membrane (r_2336)
   1-acyl-sn-glycerol 3-phosphate (18:0) + palmitoleoyl-CoA -> coenzyme A + phosphatidate (1-18:0, 2-16:1)  (endoplasmic reticulum membrane)
   Genes: ALE1 [YOR175C]
   Evidence: PMID 22345606

446. PA phosphatase (1-18:0, 2-16:1), ER membrane (r_2348)
   phosphatidate (1-18:0, 2-16:1) + H2O -> phosphate + diglyceride (1-18:0, 2-16:1)  (endoplasmic reticulum membrane)
   Genes: PAH1 [YMR165C]
   Evidence: PMID 22345606

447. diacylglycerol acyltransferase (1-18:0, 2-16:1, 3-16:0), ER membrane (r_2372)
   diglyceride (1-18:0, 2-16:1) + palmitoyl-CoA -> coenzyme A + triglyceride (1-18:0, 2-16:1, 3-16:0)  (endoplasmic reticulum membrane)
   Genes: ARE1 [YCR048W] or ARE2 [YNR019W] or DGA1 [YOR245C]
   Evidence: PMID 22345606

448. isa triglyceride for TAG (1-18:0, 2-16:1, 3-16:0) (r_4010)
   triglyceride (1-18:0, 2-16:1, 3-16:0) -> 0.654321 triglyceride  (endoplasmic reticulum membrane)

449. diacylglycerol acyltransferase (1-18:0, 2-16:1, 3-16:1), ER membrane (r_2380)
   diglyceride (1-18:0, 2-16:1) + palmitoleoyl-CoA -> coenzyme A + triglyceride (1-18:0, 2-16:1, 3-16:1)  (endoplasmic reticulum membrane)
   Genes: ARE1 [YCR048W] or ARE2 [YNR019W] or DGA1 [YOR245C]
   Evidence: PMID 22345606

450. PE (1-16:0, 2-16:1) diacylglycerol (1-18:0, 2-16:1) acyltransferase, ER membrane (r_2900)
   diglyceride (1-18:0, 2-16:1) + phosphatidylethanolamine (1-16:0, 2-16:1) <-> 1-acylglycerophosphoethanolamine (16:0) + triglyceride (1-18:0, 2-16:1, 3-16:1)  (endoplasmic reticulum membrane)
   Genes: LRO1 [YNR008W]
   Evidence: PMID 22345606

451. PE (1-16:1, 2-16:1) diacylglycerol (1-18:0, 2-16:1) acyltransferase, ER membrane (r_2901)
   diglyceride (1-18:0, 2-16:1) + phosphatidylethanolamine (1-16:1, 2-16:1) <-> 1-acylglycerophosphoethanolamine (16:1) + triglyceride (1-18:0, 2-16:1, 3-16:1)  (endoplasmic reticulum membrane)
   Genes: LRO1 [YNR008W]
   Evidence: PMID 22345606

452. PE (1-18:0, 2-16:1) diacylglycerol (1-18:0, 2-16:1) acyltransferase, ER membrane (r_2902)
   diglyceride (1-18:0, 2-16:1) + phosphatidylethanolamine (1-18:0, 2-16:1) <-> 1-acylglycerophosphoethanolamine (18:0) + triglyceride (1-18:0, 2-16:1, 3-16:1)  (endoplasmic reticulum membrane)
   Genes: LRO1 [YNR008W]
   Evidence: PMID 22345606

453. PE (1-18:1, 2-16:1) diacylglycerol (1-18:0, 2-16:1) acyltransferase, ER membrane (r_2903)
   diglyceride (1-18:0, 2-16:1) + phosphatidylethanolamine (1-18:1, 2-16:1) <-> 1-acylglycerophosphoethanolamine (18:1) + triglyceride (1-18:0, 2-16:1, 3-16:1)  (endoplasmic reticulum membrane)
   Genes: LRO1 [YNR008W]
   Evidence: PMID 22345606

454. PC (1-16:0, 2-16:1) diacylglycerol (1-18:0, 2-16:1) acyltransferase, ER membrane (r_2964)
   diglyceride (1-18:0, 2-16:1) + phosphatidylcholine (1-16:0, 2-16:1) <-> 1-acylglycerophosphocholine (16:0) + triglyceride (1-18:0, 2-16:1, 3-16:1)  (endoplasmic reticulum membrane)
   Genes: LRO1 [YNR008W]
   Evidence: PMID 22345606

455. PC (1-16:1, 2-16:1) diacylglycerol (1-18:0, 2-16:1) acyltransferase, ER membrane (r_2965)
   diglyceride (1-18:0, 2-16:1) + phosphatidylcholine (1-16:1, 2-16:1) <-> 1-acylglycerophosphocholine (16:1) + triglyceride (1-18:0, 2-16:1, 3-16:1)  (endoplasmic reticulum membrane)
   Genes: LRO1 [YNR008W]
   Evidence: PMID 22345606

456. PC (1-18:0, 2-16:1) diacylglycerol (1-18:0, 2-16:1) acyltransferase, ER membrane (r_2966)
   diglyceride (1-18:0, 2-16:1) + phosphatidylcholine (1-18:0, 2-16:1) <-> 1-acylglycerophosphocholine (18:0) + triglyceride (1-18:0, 2-16:1, 3-16:1)  (endoplasmic reticulum membrane)
   Genes: LRO1 [YNR008W]
   Evidence: PMID 22345606

457. PC (1-18:1, 2-16:1) diacylglycerol (1-18:0, 2-16:1) acyltransferase, ER membrane (r_2967)
   diglyceride (1-18:0, 2-16:1) + phosphatidylcholine (1-18:1, 2-16:1) <-> 1-acylglycerophosphocholine (18:1) + triglyceride (1-18:0, 2-16:1, 3-16:1)  (endoplasmic reticulum membrane)
   Genes: LRO1 [YNR008W]
   Evidence: PMID 22345606

458. isa triglyceride for TAG (1-18:0, 2-16:1, 3-16:1) (r_4018)
   triglyceride (1-18:0, 2-16:1, 3-16:1) -> 0.654321 triglyceride  (endoplasmic reticulum membrane)

459. PC (1-18:1, 2-16:1) diacylglycerol (1-16:0, 2-16:1) acyltransferase, ER membrane (r_2951)
   diglyceride (1-16:0, 2-16:1) + phosphatidylcholine (1-18:1, 2-16:1) <-> 1-acylglycerophosphocholine (18:1) + triglyceride (1-16:0, 2-16:1, 3-16:1)  (endoplasmic reticulum membrane)
   Genes: LRO1 [YNR008W]
   Evidence: PMID 22345606

460. PE (1-16:0, 2-16:1) diacylglycerol (1-16:0, 2-16:1) acyltransferase, ER membrane (r_2884)
   diglyceride (1-16:0, 2-16:1) + phosphatidylethanolamine (1-16:0, 2-16:1) <-> 1-acylglycerophosphoethanolamine (16:0) + triglyceride (1-16:0, 2-16:1, 3-16:1)  (endoplasmic reticulum membrane)
   Genes: LRO1 [YNR008W]
   Evidence: PMID 22345606

461. PE (1-16:1, 2-16:1) diacylglycerol (1-16:0, 2-16:1) acyltransferase, ER membrane (r_2885)
   diglyceride (1-16:0, 2-16:1) + phosphatidylethanolamine (1-16:1, 2-16:1) <-> 1-acylglycerophosphoethanolamine (16:1) + triglyceride (1-16:0, 2-16:1, 3-16:1)  (endoplasmic reticulum membrane)
   Genes: LRO1 [YNR008W]
   Evidence: PMID 22345606

462. PE (1-18:0, 2-16:1) diacylglycerol (1-16:0, 2-16:1) acyltransferase, ER membrane (r_2886)
   diglyceride (1-16:0, 2-16:1) + phosphatidylethanolamine (1-18:0, 2-16:1) <-> 1-acylglycerophosphoethanolamine (18:0) + triglyceride (1-16:0, 2-16:1, 3-16:1)  (endoplasmic reticulum membrane)
   Genes: LRO1 [YNR008W]
   Evidence: PMID 22345606

463. PE (1-18:1, 2-16:1) diacylglycerol (1-16:0, 2-16:1) acyltransferase, ER membrane (r_2887)
   diglyceride (1-16:0, 2-16:1) + phosphatidylethanolamine (1-18:1, 2-16:1) <-> 1-acylglycerophosphoethanolamine (18:1) + triglyceride (1-16:0, 2-16:1, 3-16:1)  (endoplasmic reticulum membrane)
   Genes: LRO1 [YNR008W]
   Evidence: PMID 22345606

464. PC (1-16:0, 2-16:1) diacylglycerol (1-16:0, 2-16:1) acyltransferase, ER membrane (r_2948)
   diglyceride (1-16:0, 2-16:1) + phosphatidylcholine (1-16:0, 2-16:1) <-> 1-acylglycerophosphocholine (16:0) + triglyceride (1-16:0, 2-16:1, 3-16:1)  (endoplasmic reticulum membrane)
   Genes: LRO1 [YNR008W]
   Evidence: PMID 22345606

465. PC (1-16:1, 2-16:1) diacylglycerol (1-16:0, 2-16:1) acyltransferase, ER membrane (r_2949)
   diglyceride (1-16:0, 2-16:1) + phosphatidylcholine (1-16:1, 2-16:1) <-> 1-acylglycerophosphocholine (16:1) + triglyceride (1-16:0, 2-16:1, 3-16:1)  (endoplasmic reticulum membrane)
   Genes: LRO1 [YNR008W]
   Evidence: PMID 22345606

466. PC (1-18:0, 2-16:1) diacylglycerol (1-16:0, 2-16:1) acyltransferase, ER membrane (r_2950)
   diglyceride (1-16:0, 2-16:1) + phosphatidylcholine (1-18:0, 2-16:1) <-> 1-acylglycerophosphocholine (18:0) + triglyceride (1-16:0, 2-16:1, 3-16:1)  (endoplasmic reticulum membrane)
   Genes: LRO1 [YNR008W]
   Evidence: PMID 22345606

467. isa triglyceride for TAG (1-16:0, 2-16:1, 3-16:1) (r_4014)
   triglyceride (1-16:0, 2-16:1, 3-16:1) -> 0.62963 triglyceride  (endoplasmic reticulum membrane)

468. PC (1-18:0, 2-18:1) diacylglycerol (1-16:0, 2-16:1) acyltransferase, ER membrane (r_2954)
   diglyceride (1-16:0, 2-16:1) + phosphatidylcholine (1-18:0, 2-18:1) <-> 1-acylglycerophosphocholine (18:0) + triglyceride (1-16:0, 2-16:1, 3-18:1)  (endoplasmic reticulum membrane)
   Genes: LRO1 [YNR008W]
   Evidence: PMID 22345606

469. PE (1-16:0, 2-18:1) diacylglycerol (1-16:0, 2-16:1) acyltransferase, ER membrane (r_2888)
   diglyceride (1-16:0, 2-16:1) + phosphatidylethanolamine (1-16:0, 2-18:1) <-> 1-acylglycerophosphoethanolamine (16:0) + triglyceride (1-16:0, 2-16:1, 3-18:1)  (endoplasmic reticulum membrane)
   Genes: LRO1 [YNR008W]
   Evidence: PMID 22345606

470. PE (1-16:1, 2-18:1) diacylglycerol (1-16:0, 2-16:1) acyltransferase, ER membrane (r_2889)
   diglyceride (1-16:0, 2-16:1) + phosphatidylethanolamine (1-16:1, 2-18:1) <-> 1-acylglycerophosphoethanolamine (16:1) + triglyceride (1-16:0, 2-16:1, 3-18:1)  (endoplasmic reticulum membrane)
   Genes: LRO1 [YNR008W]
   Evidence: PMID 22345606

471. PE (1-18:0, 2-18:1) diacylglycerol (1-16:0, 2-16:1) acyltransferase, ER membrane (r_2890)
   diglyceride (1-16:0, 2-16:1) + phosphatidylethanolamine (1-18:0, 2-18:1) <-> 1-acylglycerophosphoethanolamine (18:0) + triglyceride (1-16:0, 2-16:1, 3-18:1)  (endoplasmic reticulum membrane)
   Genes: LRO1 [YNR008W]
   Evidence: PMID 22345606

472. PE (1-18:1, 2-18:1) diacylglycerol (1-16:0, 2-16:1) acyltransferase, ER membrane (r_2891)
   diglyceride (1-16:0, 2-16:1) + phosphatidylethanolamine (1-18:1, 2-18:1) <-> 1-acylglycerophosphoethanolamine (18:1) + triglyceride (1-16:0, 2-16:1, 3-18:1)  (endoplasmic reticulum membrane)
   Genes: LRO1 [YNR008W]
   Evidence: PMID 22345606

473. PC (1-16:0, 2-18:1) diacylglycerol (1-16:0, 2-16:1) acyltransferase, ER membrane (r_2952)
   diglyceride (1-16:0, 2-16:1) + phosphatidylcholine (1-16:0, 2-18:1) <-> 1-acylglycerophosphocholine (16:0) + triglyceride (1-16:0, 2-16:1, 3-18:1)  (endoplasmic reticulum membrane)
   Genes: LRO1 [YNR008W]
   Evidence: PMID 22345606

474. PC (1-16:1, 2-18:1) diacylglycerol (1-16:0, 2-16:1) acyltransferase, ER membrane (r_2953)
   diglyceride (1-16:0, 2-16:1) + phosphatidylcholine (1-16:1, 2-18:1) <-> 1-acylglycerophosphocholine (16:1) + triglyceride (1-16:0, 2-16:1, 3-18:1)  (endoplasmic reticulum membrane)
   Genes: LRO1 [YNR008W]
   Evidence: PMID 22345606

475. PC (1-18:1, 2-18:1) diacylglycerol (1-16:0, 2-16:1) acyltransferase, ER membrane (r_2955)
   diglyceride (1-16:0, 2-16:1) + phosphatidylcholine (1-18:1, 2-18:1) <-> 1-acylglycerophosphocholine (18:1) + triglyceride (1-16:0, 2-16:1, 3-18:1)  (endoplasmic reticulum membrane)
   Genes: LRO1 [YNR008W]
   Evidence: PMID 22345606

476. isa triglyceride for TAG (1-16:0, 2-16:1, 3-18:1) (r_4030)
   triglyceride (1-16:0, 2-16:1, 3-18:1) -> 0.654321 triglyceride  (endoplasmic reticulum membrane)

477. PC (1-18:1, 2-16:1) diacylglycerol (1-16:1, 2-16:1) acyltransferase, ER membrane (r_2959)
   diglyceride (1-16:1, 2-16:1) + phosphatidylcholine (1-18:1, 2-16:1) <-> 1-acylglycerophosphocholine (18:1) + triglyceride (1-16:1, 2-16:1, 3-16:1)  (endoplasmic reticulum membrane)
   Genes: LRO1 [YNR008W]
   Evidence: PMID 22345606

478. PE (1-16:0, 2-16:1) diacylglycerol (1-16:1, 2-16:1) acyltransferase, ER membrane (r_2892)
   diglyceride (1-16:1, 2-16:1) + phosphatidylethanolamine (1-16:0, 2-16:1) <-> 1-acylglycerophosphoethanolamine (16:0) + triglyceride (1-16:1, 2-16:1, 3-16:1)  (endoplasmic reticulum membrane)
   Genes: LRO1 [YNR008W]
   Evidence: PMID 22345606

479. PE (1-16:1, 2-16:1) diacylglycerol (1-16:1, 2-16:1) acyltransferase, ER membrane (r_2893)
   diglyceride (1-16:1, 2-16:1) + phosphatidylethanolamine (1-16:1, 2-16:1) <-> 1-acylglycerophosphoethanolamine (16:1) + triglyceride (1-16:1, 2-16:1, 3-16:1)  (endoplasmic reticulum membrane)
   Genes: LRO1 [YNR008W]
   Evidence: PMID 22345606

480. PE (1-18:0, 2-16:1) diacylglycerol (1-16:1, 2-16:1) acyltransferase, ER membrane (r_2894)
   diglyceride (1-16:1, 2-16:1) + phosphatidylethanolamine (1-18:0, 2-16:1) <-> 1-acylglycerophosphoethanolamine (18:0) + triglyceride (1-16:1, 2-16:1, 3-16:1)  (endoplasmic reticulum membrane)
   Genes: LRO1 [YNR008W]
   Evidence: PMID 22345606

481. PE (1-18:1, 2-16:1) diacylglycerol (1-16:1, 2-16:1) acyltransferase, ER membrane (r_2895)
   diglyceride (1-16:1, 2-16:1) + phosphatidylethanolamine (1-18:1, 2-16:1) <-> 1-acylglycerophosphoethanolamine (18:1) + triglyceride (1-16:1, 2-16:1, 3-16:1)  (endoplasmic reticulum membrane)
   Genes: LRO1 [YNR008W]
   Evidence: PMID 22345606

482. PC (1-16:0, 2-16:1) diacylglycerol (1-16:1, 2-16:1) acyltransferase, ER membrane (r_2956)
   diglyceride (1-16:1, 2-16:1) + phosphatidylcholine (1-16:0, 2-16:1) <-> 1-acylglycerophosphocholine (16:0) + triglyceride (1-16:1, 2-16:1, 3-16:1)  (endoplasmic reticulum membrane)
   Genes: LRO1 [YNR008W]
   Evidence: PMID 22345606

483. PC (1-16:1, 2-16:1) diacylglycerol (1-16:1, 2-16:1) acyltransferase, ER membrane (r_2957)
   diglyceride (1-16:1, 2-16:1) + phosphatidylcholine (1-16:1, 2-16:1) <-> 1-acylglycerophosphocholine (16:1) + triglyceride (1-16:1, 2-16:1, 3-16:1)  (endoplasmic reticulum membrane)
   Genes: LRO1 [YNR008W]
   Evidence: PMID 22345606

484. PC (1-18:0, 2-16:1) diacylglycerol (1-16:1, 2-16:1) acyltransferase, ER membrane (r_2958)
   diglyceride (1-16:1, 2-16:1) + phosphatidylcholine (1-18:0, 2-16:1) <-> 1-acylglycerophosphocholine (18:0) + triglyceride (1-16:1, 2-16:1, 3-16:1)  (endoplasmic reticulum membrane)
   Genes: LRO1 [YNR008W]
   Evidence: PMID 22345606

485. isa triglyceride for TAG (1-16:1, 2-16:1, 3-16:1) (r_4016)
   triglyceride (1-16:1, 2-16:1, 3-16:1) -> 0.62963 triglyceride  (endoplasmic reticulum membrane)

486. PC (1-18:0, 2-18:1) diacylglycerol (1-16:1, 2-16:1) acyltransferase, ER membrane (r_2962)
   diglyceride (1-16:1, 2-16:1) + phosphatidylcholine (1-18:0, 2-18:1) <-> 1-acylglycerophosphocholine (18:0) + triglyceride (1-16:1, 2-16:1, 3-18:1)  (endoplasmic reticulum membrane)
   Genes: LRO1 [YNR008W]
   Evidence: PMID 22345606

487. PE (1-16:0, 2-18:1) diacylglycerol (1-16:1, 2-16:1) acyltransferase, ER membrane (r_2896)
   diglyceride (1-16:1, 2-16:1) + phosphatidylethanolamine (1-16:0, 2-18:1) <-> 1-acylglycerophosphoethanolamine (16:0) + triglyceride (1-16:1, 2-16:1, 3-18:1)  (endoplasmic reticulum membrane)
   Genes: LRO1 [YNR008W]
   Evidence: PMID 22345606

488. PE (1-16:1, 2-18:1) diacylglycerol (1-16:1, 2-16:1) acyltransferase, ER membrane (r_2897)
   diglyceride (1-16:1, 2-16:1) + phosphatidylethanolamine (1-16:1, 2-18:1) <-> 1-acylglycerophosphoethanolamine (16:1) + triglyceride (1-16:1, 2-16:1, 3-18:1)  (endoplasmic reticulum membrane)
   Genes: LRO1 [YNR008W]
   Evidence: PMID 22345606

489. PE (1-18:0, 2-18:1) diacylglycerol (1-16:1, 2-16:1) acyltransferase, ER membrane (r_2898)
   diglyceride (1-16:1, 2-16:1) + phosphatidylethanolamine (1-18:0, 2-18:1) <-> 1-acylglycerophosphoethanolamine (18:0) + triglyceride (1-16:1, 2-16:1, 3-18:1)  (endoplasmic reticulum membrane)
   Genes: LRO1 [YNR008W]
   Evidence: PMID 22345606

490. PE (1-18:1, 2-18:1) diacylglycerol (1-16:1, 2-16:1) acyltransferase, ER membrane (r_2899)
   diglyceride (1-16:1, 2-16:1) + phosphatidylethanolamine (1-18:1, 2-18:1) <-> 1-acylglycerophosphoethanolamine (18:1) + triglyceride (1-16:1, 2-16:1, 3-18:1)  (endoplasmic reticulum membrane)
   Genes: LRO1 [YNR008W]
   Evidence: PMID 22345606

491. PC (1-16:0, 2-18:1) diacylglycerol (1-16:1, 2-16:1) acyltransferase, ER membrane (r_2960)
   diglyceride (1-16:1, 2-16:1) + phosphatidylcholine (1-16:0, 2-18:1) <-> 1-acylglycerophosphocholine (16:0) + triglyceride (1-16:1, 2-16:1, 3-18:1)  (endoplasmic reticulum membrane)
   Genes: LRO1 [YNR008W]
   Evidence: PMID 22345606

492. PC (1-16:1, 2-18:1) diacylglycerol (1-16:1, 2-16:1) acyltransferase, ER membrane (r_2961)
   diglyceride (1-16:1, 2-16:1) + phosphatidylcholine (1-16:1, 2-18:1) <-> 1-acylglycerophosphocholine (16:1) + triglyceride (1-16:1, 2-16:1, 3-18:1)  (endoplasmic reticulum membrane)
   Genes: LRO1 [YNR008W]
   Evidence: PMID 22345606

493. PC (1-18:1, 2-18:1) diacylglycerol (1-16:1, 2-16:1) acyltransferase, ER membrane (r_2963)
   diglyceride (1-16:1, 2-16:1) + phosphatidylcholine (1-18:1, 2-18:1) <-> 1-acylglycerophosphocholine (18:1) + triglyceride (1-16:1, 2-16:1, 3-18:1)  (endoplasmic reticulum membrane)
   Genes: LRO1 [YNR008W]
   Evidence: PMID 22345606

494. isa triglyceride for TAG (1-16:1, 2-16:1, 3-18:1) (r_4032)
   triglyceride (1-16:1, 2-16:1, 3-18:1) -> 0.654321 triglyceride  (endoplasmic reticulum membrane)

495. PC (1-18:1, 2-18:1) diacylglycerol (1-18:0, 2-16:1) acyltransferase, ER membrane (r_2971)
   diglyceride (1-18:0, 2-16:1) + phosphatidylcholine (1-18:1, 2-18:1) <-> 1-acylglycerophosphocholine (18:1) + triglyceride (1-18:0, 2-16:1, 3-18:1)  (endoplasmic reticulum membrane)
   Genes: LRO1 [YNR008W]
   Evidence: PMID 22345606

496. PE (1-16:0, 2-18:1) diacylglycerol (1-18:0, 2-16:1) acyltransferase, ER membrane (r_2904)
   diglyceride (1-18:0, 2-16:1) + phosphatidylethanolamine (1-16:0, 2-18:1) <-> 1-acylglycerophosphoethanolamine (16:0) + triglyceride (1-18:0, 2-16:1, 3-18:1)  (endoplasmic reticulum membrane)
   Genes: LRO1 [YNR008W]
   Evidence: PMID 22345606

497. PE (1-16:1, 2-18:1) diacylglycerol (1-18:0, 2-16:1) acyltransferase, ER membrane (r_2905)
   diglyceride (1-18:0, 2-16:1) + phosphatidylethanolamine (1-16:1, 2-18:1) <-> 1-acylglycerophosphoethanolamine (16:1) + triglyceride (1-18:0, 2-16:1, 3-18:1)  (endoplasmic reticulum membrane)
   Genes: LRO1 [YNR008W]
   Evidence: PMID 22345606

498. PE (1-18:0, 2-18:1) diacylglycerol (1-18:0, 2-16:1) acyltransferase, ER membrane (r_2906)
   diglyceride (1-18:0, 2-16:1) + phosphatidylethanolamine (1-18:0, 2-18:1) <-> 1-acylglycerophosphoethanolamine (18:0) + triglyceride (1-18:0, 2-16:1, 3-18:1)  (endoplasmic reticulum membrane)
   Genes: LRO1 [YNR008W]
   Evidence: PMID 22345606

499. PE (1-18:1, 2-18:1) diacylglycerol (1-18:0, 2-16:1) acyltransferase, ER membrane (r_2907)
   diglyceride (1-18:0, 2-16:1) + phosphatidylethanolamine (1-18:1, 2-18:1) <-> 1-acylglycerophosphoethanolamine (18:1) + triglyceride (1-18:0, 2-16:1, 3-18:1)  (endoplasmic reticulum membrane)
   Genes: LRO1 [YNR008W]
   Evidence: PMID 22345606

500. PC (1-16:0, 2-18:1) diacylglycerol (1-18:0, 2-16:1) acyltransferase, ER membrane (r_2968)
   diglyceride (1-18:0, 2-16:1) + phosphatidylcholine (1-16:0, 2-18:1) <-> 1-acylglycerophosphocholine (16:0) + triglyceride (1-18:0, 2-16:1, 3-18:1)  (endoplasmic reticulum membrane)
   Genes: LRO1 [YNR008W]
   Evidence: PMID 22345606

501. PC (1-16:1, 2-18:1) diacylglycerol (1-18:0, 2-16:1) acyltransferase, ER membrane (r_2969)
   diglyceride (1-18:0, 2-16:1) + phosphatidylcholine (1-16:1, 2-18:1) <-> 1-acylglycerophosphocholine (16:1) + triglyceride (1-18:0, 2-16:1, 3-18:1)  (endoplasmic reticulum membrane)
   Genes: LRO1 [YNR008W]
   Evidence: PMID 22345606

502. PC (1-18:0, 2-18:1) diacylglycerol (1-18:0, 2-16:1) acyltransferase, ER membrane (r_2970)
   diglyceride (1-18:0, 2-16:1) + phosphatidylcholine (1-18:0, 2-18:1) <-> 1-acylglycerophosphocholine (18:0) + triglyceride (1-18:0, 2-16:1, 3-18:1)  (endoplasmic reticulum membrane)
   Genes: LRO1 [YNR008W]
   Evidence: PMID 22345606

503. isa triglyceride for TAG (1-18:0, 2-16:1, 3-18:1) (r_4034)
   triglyceride (1-18:0, 2-16:1, 3-18:1) -> 0.679012 triglyceride  (endoplasmic reticulum membrane)

504. PC (1-18:0, 2-16:1) diacylglycerol (1-18:1, 2-16:1) acyltransferase, ER membrane (r_2974)
   diglyceride (1-18:1, 2-16:1) + phosphatidylcholine (1-18:0, 2-16:1) <-> 1-acylglycerophosphocholine (18:0) + triglyceride (1-18:1, 2-16:1, 3-16:1)  (endoplasmic reticulum membrane)
   Genes: LRO1 [YNR008W]
   Evidence: PMID 22345606

505. PE (1-16:0, 2-16:1) diacylglycerol (1-18:1, 2-16:1) acyltransferase, ER membrane (r_2908)
   diglyceride (1-18:1, 2-16:1) + phosphatidylethanolamine (1-16:0, 2-16:1) <-> 1-acylglycerophosphoethanolamine (16:0) + triglyceride (1-18:1, 2-16:1, 3-16:1)  (endoplasmic reticulum membrane)
   Genes: LRO1 [YNR008W]
   Evidence: PMID 22345606

506. PE (1-16:1, 2-16:1) diacylglycerol (1-18:1, 2-16:1) acyltransferase, ER membrane (r_2909)
   diglyceride (1-18:1, 2-16:1) + phosphatidylethanolamine (1-16:1, 2-16:1) <-> 1-acylglycerophosphoethanolamine (16:1) + triglyceride (1-18:1, 2-16:1, 3-16:1)  (endoplasmic reticulum membrane)
   Genes: LRO1 [YNR008W]
   Evidence: PMID 22345606

507. PE (1-18:0, 2-16:1) diacylglycerol (1-18:1, 2-16:1) acyltransferase, ER membrane (r_2910)
   diglyceride (1-18:1, 2-16:1) + phosphatidylethanolamine (1-18:0, 2-16:1) <-> 1-acylglycerophosphoethanolamine (18:0) + triglyceride (1-18:1, 2-16:1, 3-16:1)  (endoplasmic reticulum membrane)
   Genes: LRO1 [YNR008W]
   Evidence: PMID 22345606

508. PE (1-18:1, 2-16:1) diacylglycerol (1-18:1, 2-16:1) acyltransferase, ER membrane (r_2911)
   diglyceride (1-18:1, 2-16:1) + phosphatidylethanolamine (1-18:1, 2-16:1) <-> 1-acylglycerophosphoethanolamine (18:1) + triglyceride (1-18:1, 2-16:1, 3-16:1)  (endoplasmic reticulum membrane)
   Genes: LRO1 [YNR008W]
   Evidence: PMID 22345606

509. PC (1-16:0, 2-16:1) diacylglycerol (1-18:1, 2-16:1) acyltransferase, ER membrane (r_2972)
   diglyceride (1-18:1, 2-16:1) + phosphatidylcholine (1-16:0, 2-16:1) <-> 1-acylglycerophosphocholine (16:0) + triglyceride (1-18:1, 2-16:1, 3-16:1)  (endoplasmic reticulum membrane)
   Genes: LRO1 [YNR008W]
   Evidence: PMID 22345606

510. PC (1-16:1, 2-16:1) diacylglycerol (1-18:1, 2-16:1) acyltransferase, ER membrane (r_2973)
   diglyceride (1-18:1, 2-16:1) + phosphatidylcholine (1-16:1, 2-16:1) <-> 1-acylglycerophosphocholine (16:1) + triglyceride (1-18:1, 2-16:1, 3-16:1)  (endoplasmic reticulum membrane)
   Genes: LRO1 [YNR008W]
   Evidence: PMID 22345606

511. PC (1-18:1, 2-16:1) diacylglycerol (1-18:1, 2-16:1) acyltransferase, ER membrane (r_2975)
   diglyceride (1-18:1, 2-16:1) + phosphatidylcholine (1-18:1, 2-16:1) <-> 1-acylglycerophosphocholine (18:1) + triglyceride (1-18:1, 2-16:1, 3-16:1)  (endoplasmic reticulum membrane)
   Genes: LRO1 [YNR008W]
   Evidence: PMID 22345606

512. isa triglyceride for TAG (1-18:1, 2-16:1, 3-16:1) (r_4020)
   triglyceride (1-18:1, 2-16:1, 3-16:1) -> 0.654321 triglyceride  (endoplasmic reticulum membrane)

513. PC (1-18:1, 2-18:1) diacylglycerol (1-18:1, 2-16:1) acyltransferase, ER membrane (r_2979)
   diglyceride (1-18:1, 2-16:1) + phosphatidylcholine (1-18:1, 2-18:1) <-> 1-acylglycerophosphocholine (18:1) + triglyceride (1-18:1, 2-16:1, 3-18:1)  (endoplasmic reticulum membrane)
   Genes: LRO1 [YNR008W]
   Evidence: PMID 22345606

514. PE (1-16:0, 2-18:1) diacylglycerol (1-18:1, 2-16:1) acyltransferase, ER membrane (r_2912)
   diglyceride (1-18:1, 2-16:1) + phosphatidylethanolamine (1-16:0, 2-18:1) <-> 1-acylglycerophosphoethanolamine (16:0) + triglyceride (1-18:1, 2-16:1, 3-18:1)  (endoplasmic reticulum membrane)
   Genes: LRO1 [YNR008W]
   Evidence: PMID 22345606

515. PE (1-16:1, 2-18:1) diacylglycerol (1-18:1, 2-16:1) acyltransferase, ER membrane (r_2913)
   diglyceride (1-18:1, 2-16:1) + phosphatidylethanolamine (1-16:1, 2-18:1) <-> 1-acylglycerophosphoethanolamine (16:1) + triglyceride (1-18:1, 2-16:1, 3-18:1)  (endoplasmic reticulum membrane)
   Genes: LRO1 [YNR008W]
   Evidence: PMID 22345606

516. PE (1-18:0, 2-18:1) diacylglycerol (1-18:1, 2-16:1) acyltransferase, ER membrane (r_2914)
   diglyceride (1-18:1, 2-16:1) + phosphatidylethanolamine (1-18:0, 2-18:1) <-> 1-acylglycerophosphoethanolamine (18:0) + triglyceride (1-18:1, 2-16:1, 3-18:1)  (endoplasmic reticulum membrane)
   Genes: LRO1 [YNR008W]
   Evidence: PMID 22345606

517. PE (1-18:1, 2-18:1) diacylglycerol (1-18:1, 2-16:1) acyltransferase, ER membrane (r_2915)
   diglyceride (1-18:1, 2-16:1) + phosphatidylethanolamine (1-18:1, 2-18:1) <-> 1-acylglycerophosphoethanolamine (18:1) + triglyceride (1-18:1, 2-16:1, 3-18:1)  (endoplasmic reticulum membrane)
   Genes: LRO1 [YNR008W]
   Evidence: PMID 22345606

518. PC (1-16:0, 2-18:1) diacylglycerol (1-18:1, 2-16:1) acyltransferase, ER membrane (r_2976)
   diglyceride (1-18:1, 2-16:1) + phosphatidylcholine (1-16:0, 2-18:1) <-> 1-acylglycerophosphocholine (16:0) + triglyceride (1-18:1, 2-16:1, 3-18:1)  (endoplasmic reticulum membrane)
   Genes: LRO1 [YNR008W]
   Evidence: PMID 22345606

519. PC (1-16:1, 2-18:1) diacylglycerol (1-18:1, 2-16:1) acyltransferase, ER membrane (r_2977)
   diglyceride (1-18:1, 2-16:1) + phosphatidylcholine (1-16:1, 2-18:1) <-> 1-acylglycerophosphocholine (16:1) + triglyceride (1-18:1, 2-16:1, 3-18:1)  (endoplasmic reticulum membrane)
   Genes: LRO1 [YNR008W]
   Evidence: PMID 22345606

520. PC (1-18:0, 2-18:1) diacylglycerol (1-18:1, 2-16:1) acyltransferase, ER membrane (r_2978)
   diglyceride (1-18:1, 2-16:1) + phosphatidylcholine (1-18:0, 2-18:1) <-> 1-acylglycerophosphocholine (18:0) + triglyceride (1-18:1, 2-16:1, 3-18:1)  (endoplasmic reticulum membrane)
   Genes: LRO1 [YNR008W]
   Evidence: PMID 22345606

521. isa triglyceride for TAG (1-18:1, 2-16:1, 3-18:1) (r_4036)
   triglyceride (1-18:1, 2-16:1, 3-18:1) -> 0.679012 triglyceride  (endoplasmic reticulum membrane)

522. PC (1-18:0, 2-16:1) diacylglycerol (1-16:0, 2-18:1) acyltransferase, ER membrane (r_2982)
   diglyceride (1-16:0, 2-18:1) + phosphatidylcholine (1-18:0, 2-16:1) <-> 1-acylglycerophosphocholine (18:0) + triglyceride (1-16:0, 2-18:1, 3-16:1)  (endoplasmic reticulum membrane)
   Genes: LRO1 [YNR008W]
   Evidence: PMID 22345606

523. PE (1-16:0, 2-16:1) diacylglycerol (1-16:0, 2-18:1) acyltransferase, ER membrane (r_2916)
   diglyceride (1-16:0, 2-18:1) + phosphatidylethanolamine (1-16:0, 2-16:1) <-> 1-acylglycerophosphoethanolamine (16:0) + triglyceride (1-16:0, 2-18:1, 3-16:1)  (endoplasmic reticulum membrane)
   Genes: LRO1 [YNR008W]
   Evidence: PMID 22345606

524. PE (1-16:1, 2-16:1) diacylglycerol (1-16:0, 2-18:1) acyltransferase, ER membrane (r_2917)
   diglyceride (1-16:0, 2-18:1) + phosphatidylethanolamine (1-16:1, 2-16:1) <-> 1-acylglycerophosphoethanolamine (16:1) + triglyceride (1-16:0, 2-18:1, 3-16:1)  (endoplasmic reticulum membrane)
   Genes: LRO1 [YNR008W]
   Evidence: PMID 22345606

525. PE (1-18:0, 2-16:1) diacylglycerol (1-16:0, 2-18:1) acyltransferase, ER membrane (r_2918)
   diglyceride (1-16:0, 2-18:1) + phosphatidylethanolamine (1-18:0, 2-16:1) <-> 1-acylglycerophosphoethanolamine (18:0) + triglyceride (1-16:0, 2-18:1, 3-16:1)  (endoplasmic reticulum membrane)
   Genes: LRO1 [YNR008W]
   Evidence: PMID 22345606

526. PE (1-18:1, 2-16:1) diacylglycerol (1-16:0, 2-18:1) acyltransferase, ER membrane (r_2919)
   diglyceride (1-16:0, 2-18:1) + phosphatidylethanolamine (1-18:1, 2-16:1) <-> 1-acylglycerophosphoethanolamine (18:1) + triglyceride (1-16:0, 2-18:1, 3-16:1)  (endoplasmic reticulum membrane)
   Genes: LRO1 [YNR008W]
   Evidence: PMID 22345606

527. PC (1-16:0, 2-16:1) diacylglycerol (1-16:0, 2-18:1) acyltransferase, ER membrane (r_2980)
   diglyceride (1-16:0, 2-18:1) + phosphatidylcholine (1-16:0, 2-16:1) <-> 1-acylglycerophosphocholine (16:0) + triglyceride (1-16:0, 2-18:1, 3-16:1)  (endoplasmic reticulum membrane)
   Genes: LRO1 [YNR008W]
   Evidence: PMID 22345606

528. PC (1-16:1, 2-16:1) diacylglycerol (1-16:0, 2-18:1) acyltransferase, ER membrane (r_2981)
   diglyceride (1-16:0, 2-18:1) + phosphatidylcholine (1-16:1, 2-16:1) <-> 1-acylglycerophosphocholine (16:1) + triglyceride (1-16:0, 2-18:1, 3-16:1)  (endoplasmic reticulum membrane)
   Genes: LRO1 [YNR008W]
   Evidence: PMID 22345606

529. PC (1-18:1, 2-16:1) diacylglycerol (1-16:0, 2-18:1) acyltransferase, ER membrane (r_2983)
   diglyceride (1-16:0, 2-18:1) + phosphatidylcholine (1-18:1, 2-16:1) <-> 1-acylglycerophosphocholine (18:1) + triglyceride (1-16:0, 2-18:1, 3-16:1)  (endoplasmic reticulum membrane)
   Genes: LRO1 [YNR008W]
   Evidence: PMID 22345606

530. isa triglyceride for TAG (1-16:0, 2-18:1, 3-16:1) (r_4015)
   triglyceride (1-16:0, 2-18:1, 3-16:1) -> 0.654321 triglyceride  (endoplasmic reticulum membrane)

531. PC (1-18:1, 2-18:1) diacylglycerol (1-16:0, 2-18:1) acyltransferase, ER membrane (r_2987)
   diglyceride (1-16:0, 2-18:1) + phosphatidylcholine (1-18:1, 2-18:1) <-> 1-acylglycerophosphocholine (18:1) + triglyceride (1-16:0, 2-18:1, 3-18:1)  (endoplasmic reticulum membrane)
   Genes: LRO1 [YNR008W]
   Evidence: PMID 22345606

532. PE (1-16:0, 2-18:1) diacylglycerol (1-16:0, 2-18:1) acyltransferase, ER membrane (r_2920)
   diglyceride (1-16:0, 2-18:1) + phosphatidylethanolamine (1-16:0, 2-18:1) <-> 1-acylglycerophosphoethanolamine (16:0) + triglyceride (1-16:0, 2-18:1, 3-18:1)  (endoplasmic reticulum membrane)
   Genes: LRO1 [YNR008W]
   Evidence: PMID 22345606

533. PE (1-16:1, 2-18:1) diacylglycerol (1-16:0, 2-18:1) acyltransferase, ER membrane (r_2921)
   diglyceride (1-16:0, 2-18:1) + phosphatidylethanolamine (1-16:1, 2-18:1) <-> 1-acylglycerophosphoethanolamine (16:1) + triglyceride (1-16:0, 2-18:1, 3-18:1)  (endoplasmic reticulum membrane)
   Genes: LRO1 [YNR008W]
   Evidence: PMID 22345606

534. PE (1-18:0, 2-18:1) diacylglycerol (1-16:0, 2-18:1) acyltransferase, ER membrane (r_2922)
   diglyceride (1-16:0, 2-18:1) + phosphatidylethanolamine (1-18:0, 2-18:1) <-> 1-acylglycerophosphoethanolamine (18:0) + triglyceride (1-16:0, 2-18:1, 3-18:1)  (endoplasmic reticulum membrane)
   Genes: LRO1 [YNR008W]
   Evidence: PMID 22345606

535. PE (1-18:1, 2-18:1) diacylglycerol (1-16:0, 2-18:1) acyltransferase, ER membrane (r_2923)
   diglyceride (1-16:0, 2-18:1) + phosphatidylethanolamine (1-18:1, 2-18:1) <-> 1-acylglycerophosphoethanolamine (18:1) + triglyceride (1-16:0, 2-18:1, 3-18:1)  (endoplasmic reticulum membrane)
   Genes: LRO1 [YNR008W]
   Evidence: PMID 22345606

536. PC (1-16:0, 2-18:1) diacylglycerol (1-16:0, 2-18:1) acyltransferase, ER membrane (r_2984)
   diglyceride (1-16:0, 2-18:1) + phosphatidylcholine (1-16:0, 2-18:1) <-> 1-acylglycerophosphocholine (16:0) + triglyceride (1-16:0, 2-18:1, 3-18:1)  (endoplasmic reticulum membrane)
   Genes: LRO1 [YNR008W]
   Evidence: PMID 22345606